Reaction catalysed:
- (2E,6E)-farnesyl diphosphate = (E)-gamma-bisabolene + diphosphate
Rhea reactions: (2E,6E)-farnesyl diphosphate = (E)-gamma-bisabolene + diphosphate (RHEA:28298)
Cofactors recorded on its proteins: Mg(2+) (4), Mn(2+) (4)
Pathways recorded on its proteins:
- Secondary metabolite biosynthesis; terpenoid biosynthesis (3)
- Terpene metabolism; oleoresin biosynthesis (1)

Swiss-Prot proteins (4 in 3 organisms):
- Pseudotsuga menziesii (Douglas-fir) (Abies menziesii): TPS3 (Q4QSN4)
- Solanum habrochaites (Wild tomato) (Lycopersicon hirsutum): TPS14a (G8H5M9), TPS14b (G8H5N1)
- Solanum lycopersicum (Tomato) (Lycopersicon esculentum): TPS14 (G5CV54)

This is EC 4.2.3.59, (E)-gamma-bisabolene synthase.
Class: Lyases (EC 4.-.-.-) > Carbon-oxygen lyases (EC 4.2.-.-) > Acting on phosphates (EC 4.2.3.-)
